SynGO synapse annotation of Rims1
GO-CAM causal activity model. Organism: Mus musculus.
Rationale: RIM1/RIM2 knockout neurons display a reduction in action potential-induced presynaptic calcium influx (Figure 5). RIM1 acts by regulating the presynaptic localization of voltage-gated calcium channels (Figure 8), mediated by its PDZ domain (Figure 7). Due to their high homology, RIM1 and RIM2 are assumed to be redundant for this process. 23/01/2017 Pim - effect on Ca influx show in Fig.5 - effect on VGCC localization shown in Fig.8 - effect on synaptic transmission shown in Fig.3. Experimental description: We cultured neurons from newborn conditional double KO mice and infected these neurons with lentiviruses expressing EGFP-tagged active or inactive cre-recombinases.

Annotated activities:
1. structural constituent of presynaptic active zone, enabled by Rims1 [PMID 21241895]
   occurs in: hippocampal formation [PMID 21241895]

Gene products: Rims1